Molybdopterin biosynthesis in Salmonella paratyphi C (strain RKS4594)

Class: Cofactor biosynthesis

Member: GTP 3',8-cyclase, gene moaA (SPC_0799), UniProt C0PWZ0, EC 4.1.99.22
  GTP + AH2 + S-adenosyl-L-methionine = (8S)-3',8-cyclo-7,8-dihydroguanosine 5'-triphosphate + 5'-deoxyadenosine + L-methionine + A + H(+) [RHEA:49576]
  Cofactors: [4Fe-4S] cluster
  Function: Catalyzes the cyclization of GTP to (8S)-3',8-cyclo-7,8-dihydroguanosine 5'-triphosphate.
  Evidence for the pathway: by sequence model
Member: Cyclic pyranopterin monophosphate synthase, gene moaC (SPC_0801), UniProt C0PWZ2, EC 4.6.1.17
  (8S)-3',8-cyclo-7,8-dihydroguanosine 5'-triphosphate = cyclic pyranopterin phosphate + diphosphate [RHEA:49580]
  Evidence for the pathway: by sequence model
